Laminin-121 complex
Organism: Mus musculus
Complex Portal accession: CPX-3010
Also called: S-laminin; LM-121; Laminin-3 complex
Assembly: Heterotrimer.

Major component of basment membranes which binds to cells via a high affinity, cell-surface receptor. Role in the attachment, migration and organization of cells into tissues during embryonic development by interacting with other extracellular matrix components.

Properties: Complex glycoprotein, consisting of three different polypeptide chains (alpha, beta, gamma), which are bound to each other by disulfide bonds into a cross-shaped molecule comprising one long and three short arms with globules at each end.

Gene Ontology: laminin-3 complex (GO:0005608); extracellular matrix structural constituent (GO:0005201); regulation of cell migration (GO:0030334); regulation of embryonic development (GO:0045995); regulation of cell adhesion (GO:0030155)

Components:
Lamc1 (Laminin subunit gamma-1, UniProt P02468), 1 copy
Lama1 (Laminin subunit alpha-1, UniProt P19137), 1 copy
Lamb2 (Laminin subunit beta-2, UniProt Q61292), 1 copy

Evidence: biological system reconstruction evidence based on inference from background scientific knowledge used in manual assertion (ECO:0005547)
References: PMID 17453709